Possible Homo sapiens genes, matched automatically to the figure's text: SNX9, CLTB, CLTA, CLTC, RAB5A, RASA1, SLC2A4RG

Caption: Cartoon summarising endosomal trafficking and the known points of influence of free p85. The ligand-bound receptor is internalised within an intracellular clathrin lattice. The clathrin lattice invaginates forming a clathrin-coated pit that pinches off to form a clathrin-coated vesicle. This intermediate vesicle fuses with the early endosome, delivering the receptor. This vesicle fusion event is mediated by Rab5 that localises to early endosomes. p85 GAP activity towards Rab5·GTP switches off this initial fusion event and is implicated in receptor down-regulation. The RTK-containing early endosome can also be trafficked through the endocytic pathway to the lysosome for degradation. AP2, adaptor protein2; GF, growth factor; SNX9, sorting nexin 9; GAP, GTPase activating protein; GEF, guanine nucleotide exchange factor.
Paper: Class IA PI3K regulatory subunits: p110-independent roles and structures. Millie Fox, et al. Biochem Soc Trans. 2020 Aug 28;48(4):1397-1417. PMC7458397, F7
Pathway figure: Rab5 mediated endosomal trafficking in receptor down-regulation and influences by free p85
